Reactions and enzymes of one metabolic pathway
1. sn-glycerol 1-phosphate + NADP+ = glycerone phosphate + NADPH + H+
   enzyme: glycerol 2-dehydrogenase (NADP+) (EC 1.1.1.156) [Saccharomyces cerevisiae S288C GCY1]; indole-3-acetaldehyde reductase (NADPH) (EC 1.1.1.191); alcohol dehydrogenase (NADP+) (EC 1.1.1.2) [Homo sapiens AKR1A1, AKR7A3; Mus musculus Akr1a1; Saccharomyces cerevisiae S288C ADH6, ADH7, YPR1; Escherichia coli K-12 ahr, dkgA, dkgB, gpr, yahK, yeaE, yqhD]; aldose reductase (EC 1.1.1.21) [Homo sapiens AKR1B1; Mus musculus Akr1b7, Akr1b8, Akr1b1; Saccharomyces cerevisiae S288C GRE3]; sn-glycerol-1-phosphate dehydrogenase (EC 1.1.1.261) [Bacillus subtilis subsp. subtilis str. 168 egsA]; glucose-6-phosphate dehydrogenase (NADP+) (EC 1.1.1.49) [Homo sapiens G6PD; Mus musculus G6pdx, G6pd2; Saccharomyces cerevisiae S288C ZWF1; Escherichia coli K-12 zwf; Arabidopsis thaliana G6PD1, G6PD2, G6PD3, G6PD5, G6PD6; Bacillus subtilis subsp. subtilis str. 168 zwf]; glycerol-3-phosphate dehydrogenase (NAD+) (EC 1.1.1.8) [Homo sapiens GPD1L, GPD1; Mus musculus Gpd1l, Gpd1; Saccharomyces cerevisiae S288C GPD1, GPD2; Arabidopsis thaliana DHAPRD, GLY1, At3g07690, GPDHC1]; glycerol-3-phosphate dehydrogenase [NAD(P)+] (EC 1.1.1.94) [Escherichia coli K-12 gpsA; Bacillus subtilis subsp. subtilis str. 168 gpsA]; trans-1,2-dihydrobenzene-1,2-diol dehydrogenase (EC 1.3.1.20) [Homo sapiens AKR1C1, AKR1C2, DHDH; Mus musculus Dhdh]
   note: NAD+ (see R00842); see NADH (R05679); natural substrates
   ids: KEGG R00844,R05680; MetaCyc 1.1.1.261-RXN,GLYC3PDEHYDROGBIOSYN-RXN; SABIO-RK 1184,5276; BRENDA BR22612,BR29350
2. sn-glycerol 1-phosphate + NAD+ = glycerone phosphate + NADH + H+
   enzyme: alcohol dehydrogenase (EC 1.1.1.1) [Homo sapiens ADH1A, ADH1B, ADH1C, ADH6, ADH7, ADH5; Mus musculus Adh1, Adh7, Adh5; Saccharomyces cerevisiae S288C ADH1, ADH2, ADH3, ADH4, ADH5, SFA1; Escherichia coli K-12 yiaY, adhE, adhP, eutG, frmA; Arabidopsis thaliana ADH1, At1g22430, At1g22440, At1g32780, At1g64710, At4g22110, At5g24760, At5g42250, ADH2]; sn-glycerol-1-phosphate dehydrogenase (EC 1.1.1.261) [Bacillus subtilis subsp. subtilis str. 168 egsA]; glycerol-3-phosphate dehydrogenase (NAD+) (EC 1.1.1.8) [Homo sapiens GPD1L, GPD1; Mus musculus Gpd1l, Gpd1; Saccharomyces cerevisiae S288C GPD1, GPD2; Arabidopsis thaliana DHAPRD, GLY1, At3g07690, GPDHC1]; glycerol-3-phosphate dehydrogenase [NAD(P)+] (EC 1.1.1.94) [Escherichia coli K-12 gpsA; Bacillus subtilis subsp. subtilis str. 168 gpsA]; glycerol-3-phosphate dehydrogenase (EC 1.1.5.3) [Homo sapiens GPD2; Mus musculus Gpd2; Saccharomyces cerevisiae S288C GUT2; Escherichia coli K-12 glpA, glpB, glpD; Arabidopsis thaliana SDP6; Bacillus subtilis subsp. subtilis str. 168 glpD]
   note: NADP+ (ec 1.1.1.94, see R00844); see R05680 (NADPH); natural substrates
   ids: KEGG R00842,R05679; MetaCyc 1.1.1.261-RXN_WOP,1.1.1.8-RXN,GLYC3PDEHYDROGBIOSYN-RXN_WOP; SABIO-RK 1183,5275; BRENDA BR22612_WOP,BR29339,BS373321
3. CTP + phosphatidate = diphosphate + CDP-diacylglycerol
   enzyme: phosphatidate cytidylyltransferase (EC 2.7.7.41) [Homo sapiens CDS1, CDS2, TAMM41; Mus musculus Cds1, Cds2, Tamm41; Saccharomyces cerevisiae S288C CDS1, TAM41; Escherichia coli K-12 cdsA, ynbB; Arabidopsis thaliana CDS1, CDS2, CDS3, CDS4, CDS5; Bacillus subtilis subsp. subtilis str. 168 cdsA]
   note: natural substrates
   ids: KEGG R01799; MetaCyc CDPDIGLYSYN-RXN; SABIO-RK 336; BRENDA BR47885
4. an acyl-[acyl-carrier protein] + phosphate = an acyl phosphate + an [acyl-carrier protein]
   enzyme: phosphate acyltransferase (EC 2.3.1.274) [Escherichia coli K-12 plsX; Bacillus subtilis subsp. subtilis str. 168 plsX]
   note: natural substrates, generic, protein
   ids: MetaCyc RXN-9590; BRENDA BR52533
5. an acyl phosphate + sn-glycerol 3-phosphate = a 1-acyl-sn-glycerol 3-phosphate + phosphate
   enzyme: acyl phosphate:glycerol-3-phosphate acyltransferase (EC 2.3.1.275) [Bacillus subtilis subsp. subtilis str. 168 plsY]
   note: natural substrates, generic
   ids: MetaCyc RXN-9591; BRENDA BR52534
6. acyl-ACP + 1-acyl-sn-glycerol 3-phosphate = ACP + 1,2-diacyl-sn-glycerol 3-phosphate
   enzyme: 1-acylglycerol-3-phosphate O-acyltransferase (EC 2.3.1.51) [Homo sapiens ABHD5, GPAT2, GPAT3, LCLAT1, MBOAT2, LPCAT1, LPCAT2, AGPAT1, AGPAT2, AGPAT3, AGPAT4, AGPAT5; Mus musculus Abhd5, Gpat2, Gpat3, Lclat1, Lpcat1, Lpcat2, Agpat1, Agpat2, Agpat3, Agpat4, Agpat5, Pnpla3; Saccharomyces cerevisiae S288C ALE1, ICT1, LOA1, SLC1; Escherichia coli K-12 plsC, yihG; Arabidopsis thaliana At4g24160, LPAT1, LPAT2, LPAT3, LPAT4, LPAT5, LPEAT1]
   note: natural substrates, generic, protein
   ids: KEGG R09381; MetaCyc 1-ACYLGLYCEROL-3-P-ACYLTRANSFER-RXN; BRENDA BS321039
Gene names in square brackets are Swiss-Prot proteins with that EC number.

Pathway: CDP-diacylglycerol biosynthesis III (MetaCyc pathway; reactions matched in BKMS-react)